Organism: Homo sapiens

Complexes listed under this subunit:
- [this subunit] x2 [PDB; PDB:1jrr, PDB:2arr, PDB:2arq]

Subunit: SERPINB2